Pathway: malonyl-CoA biosynthesis
Organism: Vibrio cholerae serotype O1 (strain ATCC 39315 / El Tor Inaba N16961)

Class: Lipid metabolism

Sub-pathway: malonyl-CoA from acetyl-CoA
Step 1 of 1: Acetyl-coenzyme A carboxylase carboxyl transferase subunit alpha, gene accA (VC_2244), UniProt Q9KPW8, EC 2.1.3.15
  N(6)-carboxybiotinyl-L-lysyl-[protein] + acetyl-CoA = N(6)-biotinyl-L-lysyl-[protein] + malonyl-CoA [RHEA:54728]
  Location: Cytoplasm
  Evidence for the pathway: by sequence model
Step 1 of 1: Acetyl-coenzyme A carboxylase carboxyl transferase subunit beta, gene accD (VC_1000), UniProt Q9KTA3, EC 2.1.3.15
  N(6)-carboxybiotinyl-L-lysyl-[protein] + acetyl-CoA = N(6)-biotinyl-L-lysyl-[protein] + malonyl-CoA [RHEA:54728]
  Cofactors: Zn(2+)
  Location: Cytoplasm
  Evidence for the pathway: by sequence model
